AP1M2
Organism: Homo sapiens

Complexes listed under this subunit:
HT_DM_Cluster521: MAPK8IP2, AP1M1, MAPK8IP1, AP1M2 [Compleat; PMID 22036573]
AP-3 adaptor complex: AP3B1, AP3D1, AP3S2, AP3B2, ARPIN, AP3S1, AP3M1, AP1M2 [Compleat; PMID 9335339]